35 reactions in ModelSEED biochemistry, ordered through shared intermediates.

1. rxn01490 | ent-Copalyl-diphosphate lyase | Geranylgeranyl diphosphate => Copalyl diphosphate | EC 5.5.1.13
2. rxn03452 | ent-Copalyl-diphosphate diphosphate-lyase | Copalyl diphosphate <=> PPi + ent-Kaurene | EC 4.2.3.19
3. rxn04165 | ent-kaur-16-ene,NADPH:oxygen oxidoreductase (hydroxylating) | NADPH + O2 + H+ + ent-Kaurene => H2O + NADP + Kaurenol | EC 1.14.13.78
4. rxn04166 | ent-Kaur-16-ene,NADPH:oxygen oxidoreductase (hydroxylating) | NADPH + O2 + H+ + Kaurenol => 2 H2O + NADP + Kaurenal | EC 1.14.13.78
5. rxn04167 | ent-Kaur-16-ene,NADPH:oxygen oxidoreductase (hydroxylating) | NADPH + O2 + Kaurenal => H2O + NADP + Kaurenic acid | EC 1.14.13.78
6. rxn04168 | ent-Kaur-16-en-19-oate,NADPH:oxygen oxidoreductase (hydroxylating) | NADPH + O2 + H+ + Kaurenic acid => H2O + NADP + (-)-Kaur-16-en-7beta-ol-19-oic acid | EC 1.14.13.79
7. rxn04169 | ent-Kaur-16-en-19-oate,NADPH:oxygen oxidoreductase (hydroxylating) | NADPH + O2 + H+ + (-)-Kaur-16-en-7beta-ol-19-oic acid => 2 H2O + NADP + Gibberellin A12 aldehyde | EC 1.14.13.79
8. rxn04171 | ent-Kaur-16-en-19-oate,NADPH:oxygen oxidoreductase (hydroxylating) | NADPH + O2 + Gibberellin A12 aldehyde => H2O + NADP + Gibberellin A12 | EC 1.14.13.79
9. rxn24171 | RXN-6544.c | O2 + 2-Oxoglutarate + Gibberellin A12 => CO2 + Succinate + Gibberellin A14 | EC 1.14.11.-
10. rxn24319 | RXN-7589.c | O2 + 2-Oxoglutarate + Gibberellin A14 => CO2 + Succinate + Gibberellin A37 open lactone | EC 1.14.11.-
11. rxn24320 | RXN-7590.c | O2 + 2-Oxoglutarate + Gibberellin A37 open lactone => H2O + CO2 + Succinate + Gibberellin A36 | EC 1.14.11.-
12. rxn24321 | RXN-7591.c | O2 + 2-Oxoglutarate + Gibberellin A36 => 2 CO2 + Succinate + H+ + Gibberellin A4 | EC 1.14.11.-
13. rxn04208 | R06335 | O2 + 2-Oxoglutarate + Gibberellin A24 => CO2 + Succinate + Gibberellin A36 | EC 1.14.11.-
14. rxn43642 | unnamed reaction | NADP + O2 + 2-Oxoglutarate + Gibberellin A36 => NADPH + 2 CO2 + Succinate + Gibberellin A4
15. rxn24166 | RXN-6522.c | O2 + 2-Oxoglutarate + Gibberellin A15 open lactone => CO2 + Succinate + Gibberellin A37 open lactone | EC 1.14.11.-
16. rxn26511 | RXN1F-164.c | O2 + 2-Oxoglutarate + Gibberellin A24 => 2 CO2 + Succinate + H+ + Gibberellin A9 | EC 1.14.11.-
17. rxn04209 | (gibberellin-20),2-oxoglutarate:oxygen oxidoreductase (3beta-hydroxylating) | O2 + 2-Oxoglutarate + Gibberellin A9 => CO2 + Succinate + Gibberellin A4 | EC 1.14.11.-, 1.14.11.15
18. rxn26530 | RXN1F-99.c | O2 + 2-Oxoglutarate + Gibberellin A24 => CO2 + Succinate + H+ + GA25 | EC 1.14.11.-
19. rxn24168 | RXN-6541.c | O2 + 2-Oxoglutarate + GA25 => CO2 + Succinate + GA13 | EC 1.14.11.-
20. rxn02697 | (Gibberellin-44),2-oxoglutarate:oxygen oxidoreductase | O2 + 2-Oxoglutarate + Gibberellin A44 diacid => H2O + CO2 + Succinate + Gibberellin 19 | EC 1.14.11.12
21. rxn26499 | RXN1F-101.c | O2 + 2-Oxoglutarate + Gibberellin 19 => CO2 + Succinate + H+ + GA17 | EC 1.14.11.-
22. rxn03453 | (gibberellin-44),2-oxoglutarate:oxygen oxidoreductase | O2 + 2-Oxoglutarate + Gibberellin A53 => CO2 + Succinate + Gibberellin A44 diacid | EC 1.14.11.-, 1.14.11.12
23. rxn24167 | RXN-6524.c | O2 + 2-Oxoglutarate + H+ + Gibberellin A44 diacid => H2O + CO2 + Succinate + GA38 | EC 1.14.11.-
24. rxn26502 | RXN1F-143.c | O2 + 2 H+ + Gibberellin A12 => H2O + Gibberellin A53
25. rxn26513 | RXN1F-169.c | O2 + 2-Oxoglutarate + Gibberellin 19 => 2 CO2 + Succinate + H+ + Gibberellin 20 | EC 1.14.11.-
26. rxn43959 | gibberellin A20 2,3-desaturase | O2 + Gibberellin 20 + Donor-H2 <=> 2 H2O + Gibberellin A5 + Acceptor
27. rxn42565 | unnamed reaction | O2 + 2-Oxoglutarate + Gibberellin A5 => CO2 + Succinate + GA6
28. rxn41106 | ent-kaur-16-ene,NADPH:oxygen oxidoreductase (hydroxylating) | O2 + Kaurenal + Reduced flavin <=> H2O + 2 H+ + Kaurenic acid + Flavin
29. rxn45411 | ent-kaurenoate monooxygenase | O2 + Kaurenic acid + Reduced flavin <=> H2O + H+ + (-)-Kaur-16-en-7beta-ol-19-oic acid + Flavin
30. rxn46597 | ent-7alpha-hydroxykaur-16-en-19-oate monooxygenase | O2 + (-)-Kaur-16-en-7beta-ol-19-oic acid + Reduced flavin <=> 2 H2O + H+ + Gibberellin A12 aldehyde + Flavin
31. rxn48426 | GA12-aldehyde monooxygenase | O2 + Gibberellin A12 aldehyde + Reduced flavin <=> H2O + 2 H+ + Gibberellin A12 + Flavin
32. rxn42378 | unnamed reaction | O2 + Gibberellin A12 + Reduced flavin <=> H2O + H+ + Gibberellin A53 + Flavin
33. rxn44835 | ent-kaur-16-ene,NADPH:oxygen oxidoreductase (hydroxylating) | O2 + ent-Kaurene + Reduced flavin <=> H2O + H+ + Kaurenol + Flavin
34. rxn45578 | ent-kaur-16-ene,NADPH:oxygen oxidoreductase (hydroxylating) | O2 + Kaurenol + Reduced flavin <=> 2 H2O + H+ + Kaurenal + Flavin
35. rxn45738 | unnamed reaction | O2 + 2-Oxoglutarate + Gibberellin A5 => CO2 + Succinate + Gibberellin

These steps belong to the MetaCyc pathway superpathway of gibberellin biosynthesis.
Classes: Gibberellin and Gibberellin Precursor Biosynthesis; Diterpenoid Biosynthesis; Plant Hormone Biosynthesis; Hormone Biosynthesis; Terpenoid Biosynthesis; Secondary Metabolite Biosynthesis
Contains: ent-kaurene biosynthesis I; GA12 biosynthesis; gibberellin biosynthesis I (non C-3, non C-13 hydroxylation); gibberellin biosynthesis II (early C-3 hydroxylation); gibberellin biosynthesis III (early C-13 hydroxylation); gibberellin biosynthesis V; superpathway of gibberellin GA12 biosynthesis